Organism: Saccharomyces cerevisiae S288C
Location: Mitochondrion
General function: Involved in acyl carrier activity
Specific function: Carrier of the growing fatty acid chain in fatty acid biosynthesis. May be involved in the synthesis of very-long-chain fatty acids. Accessory and non-catalytic subunit of the mitochondrial membrane respiratory chain NADH dehydrogenase (Complex I), which functions in the transfer of electrons from NADH to the respiratory chain

## Metabolites
Coenzyme A; Acetyl-CoA; NADPH; NADP; malonyl-CoA; hydron; water; oxygen; Carbon dioxide

## Gene Ontology
Function: phosphopantetheine binding; substrate-specific transporter activity; acyl carrier activity; binding; carboxylic acid binding; amino acid binding; transporter activity; cofactor binding
Process: carboxylic acid metabolic process; monocarboxylic acid metabolic process; fatty acid metabolic process; fatty acid biosynthetic process; metabolic process; cellular metabolic process; organic acid metabolic process; oxoacid metabolic process

## References
PMID 8394042, PMID 8196765, PMID 17322287, PMID 14562106

Protein: Acyl carrier protein, mitochondrial (ACP1, YKL192C, UniProt P32463); also called ACP, NADH-ubiquinone oxidoreductase 9.6 kDa subunit